Organism: Bacillus subtilis 168
Source: DBTBS 4.1

Genes; Synonyms; Direction; Genome position; function, COG ID and conserved groups, where given
arsR; yqcJ; -; 2657317..2657634; COG0640K; arsR-1-STA arsR-BAC x1277-BAC x1447-BAC x1694-BAC
yqcK; -; 2656816..2657256; COG0346E; x1225-BAC
arsB; yqcL; -; 2655753..2656793; COG0798P; acr3-BAC
arsC; yqcM; -; 2655322..2655741; COG0394T; arsC-BAC arsC-STA
Operon evidence: Northern blotting (2.4 (or 2.2) kb transcript)
Reference: Sato T & Kobayashi Y (1998), Nguyen TT, et al. (2009)
Comments:
Binding factor
Regulation; Location; Absolute position; Binding seq.(cis-element); Experimental evidence
ArsR; Negative; -56:-39; 2657706..2657723; AAATAAATTGATTTATTT
Sato T & Kobayashi Y (1998): DB
SigA; Promoter; -50:+10; 2657658..2657717; ATTGATTTATTTGCTTGCATTAATTTAAAAATCATGAGTATAATAAATACATCAAAAAAA
Sato T & Kobayashi Y (1998): PE HM
Terminator sequence; Absolute position; Position from stop codon; Free energy [kcal/mol]
Downstream of
TTAAAGGATGCATATTTATATGTGTCCTTTTTTTATTAATGT >>>>>>>>> <<<<<<<<<
arsC

Regulated operon: arsR-yqcK-arsBC
